A drug

Properties:
* Formula: C12H9Cl2NO2S
* Exact mass: 300.9731
* Mol weight: 302.18

Efficacy:
* Anti-inflammatory (veterinary)

Targets:
* PTGS2 (COX2)

Pathways of the targets:
* Arachidonic acid metabolism (hsa00590)

Class:
* Anti-inflammatory
* DG01504  Nonsteroidal anti-inflammatory drug (NSAID)
* DG01906  Anti-inflammatory drug, acetic acid derivatives

Name of this drug: Eltenac (INN)
KEGG drug D07888
Also called: Telzenac (TN)

Classification:
* Drug groups > Anti-inflammatory > DG01504  Nonsteroidal anti-inflammatory drug (NSAID) > DG01906  Anti-inflammatory drug, acetic acid derivatives
* Target-based classification of drugs > Enzymes > Oxidoreductases (EC1) > Prostaglandin synthase > PTGS2 (COX2)

Comment:
* Nonsteroidal anti-inflammatory drug (NSAID)

Cross-references:
* CAS: 72895-88-6
* PubChem: 96024584
* LigandBox: D07888
* NIKKAJI: J33.124D
